STAMBPL1: pathway-derived functional interactions
Reactome functional interaction network. Organism: Homo sapiens.

STAMBPL1 is acted on by [activation] STAM, STAMBP.